KLF3 (KLF transcription factor 3)
Homo sapiens, CollecTRI

Content: signed transcription factor to target gene interactions collected from curated and text-mined resources

Repressed targets (3):
- WEE1 (WEE1 G2 checkpoint kinase): ExTRI, NTNU curated; PMID 22115574
- C1QTNF12 (C1q and TNF related 12): ExTRI, NTNU curated; PMID 23633521
- CEBPA (CCAAT enhancer binding protein alpha): ExTRI, NTNU curated, SIGNOR; PMID 18391014

Targets with no sign in the literature, counted as activated by default (12):
- C4A (complement C4A (Chido/Rodgers blood group)): ExTRI; PMID 10605024
- CKM (creatine kinase, M-type): ExTRI, NTNU curated; PMID 20404088
- KLF8 (KLF transcription factor 8): ExTRI, NTNU curated, SIGNOR; PMID 18687676
- LTB (lymphotoxin beta): ExTRI; PMID 15910501
- HBG1 (hemoglobin subunit gamma 1): TRRUST; PMID 12621553
- HP (haptoglobin): ExTRI; PMID 19798104
- ITGB7 (integrin subunit beta 7): ExTRI; PMID 25015818
- CALCA (calcitonin related polypeptide alpha): ExTRI; PMID 19798104
- KLF3 (KLF transcription factor 3): ExTRI; PMID 18391014, 25015818
- HBE1 (hemoglobin subunit epsilon 1): ExTRI, TRRUST; PMID 12621553
- HBA2 (hemoglobin subunit alpha 2): ExTRI; PMID 24885809
- BIK (BCL2 interacting killer): ExTRI; PMID 19798104
